Automatic matches of the figure's words to Homo sapiens gene names (unchecked): BMP4, LIF, TAB1, SMAD1, SMAD4, STAT3, XIAP, NANOG

Caption: Schematic representation of BMP4 and LIF signaling in pluripotency. Upon dimeric BMP4 binding to the receptor complex, type II BMP receptor (RII) phosphorylates and activates type IA receptor (ALK3). Activated ALK3 causes the inactivation (dephosphorylation) of p38 and ERK MAPKs by unknown mechanisms. This inactivation relieves the negative effects of MAPKs on pluripotency (the proper levels of Oct4 and Nanog expression), as confirmed further by using MAPK inhibitors SB203580 and PD98059. As a result of the activation of ALK3, transcription of Xiap is up-regulated either by means of the inhibition of p38/ERK or activation of SMAD1/5/8 pathway. XIAP protein in the cytoplasm interacts with ALK3 and TAB1 to result in the activation of TAK1 by ALK3, consequently, a recovery of p38 activity. In the absence of ALK3, ALK1, or ALK2 proteins act as BMP4 type I receptor to maintain the pluripotency of ES cells. XIAP does not cause the loss of pluripotency in the absence of ALK3, presumably because of its inability to interact with ALK1 or ALK2. Lastly, the synergistic effect of BMP4 and LIF is likely attributed to the ability of BMP4 to antagonize the stimulation of ERK by LIF, inhibit p38 MAPK activity, and up-regulate Id genes and to the ability of LIF to activate JAK-STAT pathway. Solid lines indicate a direct effect.
Paper: BMP4 supports self-renewal of embryonic stem cells by inhibiting mitogen-activated protein kinase pathways. Xiaoxia Qi, et al. Proc Natl Acad Sci U S A. 2004 Apr 20;101(16):6027-6032. PMC395917, Fig. 5
Pathway figure: BMP4 and LIF signaling in pluripotency
